EC 3.1.3.16: protein-serine/threonine phosphatase (BRENDA) (part 19 of 30)
Reaction: [a protein]-serine/threonine phosphate + H2O = [a protein]-serine/threonine + phosphate

Source tissue (continued):
- brain; Oryctolagus cuniculus, Mammalia, Bos taurus, Rattus norvegicus, Mus musculus, Homo sapiens [Ballou 1986, Klee 1985, Pallen 1985, Blumenthal 1985, Simonelli 1985, Martin 1987, Merat 1987, Shenolikar 1984, King 1984, Nagase 1997, Price 2000, Tolstykh 2000, Johnson 2000, Cheng 2001, Kloeker 2003, Cohen 2004, Meiselbach 2006, Dai 2006, Shmueli 2006, Foley 2007, Eto 2009, Zuo 2010, Gregorio 2014, Hoffman 2017]
- brain (Aalpha subunit is expressed at high levels, Abeta subunit is expressed at low levels); Homo sapiens [Zhou 2003]
- brain (PP-2B); Homo sapiens [Hallaway 2000]
- brain (calcineurin is found in many cell types, but is especially enriched in neuronal soma and processes); Homo sapiens [Hoffman 2017]
- brain (distribution in brain tissues); Rattus norvegicus [Miyamoto 1986]
- brain (fetal and adult); Homo sapiens [Zhao 2000]
- brain (fetal brain); Homo sapiens [Chen 2008a]
- brain (high expression level of calcineurin); Mus musculus [Luo 2008]
- brain (low expression level); Homo sapiens [Jin 2004]
- brain (mammals, calcineurin, i.e. phosphatase 2 B); Mammalia [Ballou 1986]
- brain (phosphatase PP3); Bos taurus [Honkanen 1991]
- breast cancer cell (elevated levels of PP5 protein occur in human breast cancer and suggest that PP5 over-expression may aid tumor progression); Homo sapiens [Golden 2008a]
- BT-474 cell (Aalpha subunit is expressed at high levels); Homo sapiens [Zhou 2003]
- C6 glioma cell; Rattus norvegicus [Yi 2008]
- Calu-3 cell (airway epithelial cell line); Homo sapiens [Thelin 2005]
- Calu-6 cell (Aalpha subunit is expressed at high levels); Homo sapiens [Zhou 2003]
- cardiac muscle; Bos taurus, Rattus norvegicus, Sus scrofa, Oryctolagus cuniculus, Canis lupus familiaris [Blumenthal 1985, Mumby 1986, Shenolikar 1984, Li 1982, Ichikawa 2004]
- cardiac myocyte; Rattus norvegicus, Mus musculus [El-Armouche 2006, Shi 2012]
- cardiomyocyte; Homo sapiens [Chen 2008b, Nicolaou 2009b, Gregorio 2014]
- cardiomyocyte cell line; Homo sapiens [Heijman 2017]
- cardiomyocyte cell line (atrial); Homo sapiens [Heijman 2017]
- CCRF-CEM cell; Homo sapiens [Amsailale 2014]
- cell culture; Gallus gallus [Matta 2008]
- cerebellum; Rattus norvegicus [Bahl 2001]
- cerebral cortex; Rattus norvegicus [Bahl 2001, Foley 2007]
- cerebral cortical neuron; Rattus norvegicus [Yi 2008]
- chondrogenic cell (from distal parts of the limb buds of 4-day-old Ross hybrid chicken embryos); Gallus gallus [Matta 2008]
- Colo-205 cell (Aalpha subunit is expressed at high levels); Homo sapiens [Zhou 2003]
- Colo-320 cell (Aalpha subunit is expressed at high levels); Homo sapiens [Zhou 2003]
- colon; Homo sapiens [Zhao 2000]
- colon (Aalpha subunit is expressed at high levels, Abeta subunit is expressed at low levels); Homo sapiens [Zhou 2003]
- colon (low enzyme expression levell); Homo sapiens [Jin 2004]
- colon (low expression level); Homo sapiens [Jin 2004]
- colonic cancer cell; Homo sapiens [Bos 2006]
- dendritic cell; Homo sapiens [Pulido 2008]
- DLD-1 cell; Homo sapiens [Bos 2006]
- DLD-1 cell (Aalpha subunit is expressed at high levels); Homo sapiens [Zhou 2003]
- Do11.10 cell; Homo sapiens [Martin 2008]
- DU-145 cell; Homo sapiens [Inostroza 2005]
- Ehrlich ascites carcinoma cell; Mus musculus [Belakavadi 2007]
- embryo; Xenopus laevis [Terry 2006]
- embryo (highest level); Drosophila melanogaster [Chinkers 2004]
- embryo (mouse E13 embryonic tissue); Mus musculus [Traweger 2008]
- endothelial cell; Mus musculus, Homo sapiens [Baek 2009, Kasa 2013]
- eosinophil; Homo sapiens [Pulido 2008]
- epithelium; Homo sapiens [Thelin 2005]
- epithelium (lung and breast, Aalpha and Abeta subunit are expressed at high levels); Homo sapiens [Zhou 2003]
- erythrocyte; Homo sapiens [Takeda 1985, Usui 1988, Kochinyan 2007]
- erythrocyte (PP-1); Homo sapiens [Hallaway 2000]
- erythrocyte (as commercial preparation); Homo sapiens [Volpe 2009]
- erythrocytic stage; Plasmodium falciparum [Dobson 1999]
- eye (CaN is present in all eye tissues); Bos taurus [Zuo 2010]
- Fanconi anemia lymphoid cell line; Homo sapiens [Douglas 2001]
- fibroblast; Homo sapiens, Mus musculus [Janssens 2001, Haneda 2004, Smit 2008]
- fibroblast (SV40-transformed); Homo sapiens [Harvey 2004]
- fibroblast cell line (F0502 cell); Homo sapiens [Smit 2008]
- fibroblast cell line (F0503 cell); Homo sapiens [Smit 2008]
- forebrain; Mus musculus [Crossthwaite 2006]
- gastric adenocarcinoma cell; Homo sapiens [Chung 2007]
- gastrula (cryptobiotic); Artemia sp. [Thoen 1986]
- germ; Triticum aestivum [Polya 1988]
- GH4-C1 cell (pituitary cell line); Rattus norvegicus [Gentile 2006]
- gizzard; Gallus gallus, Meleagris gallopavo [Di Salvo 1985, Pato 1985, Begum 1991]
- glioma cell; Homo sapiens [Yi 2008, Zhi 2015]
- globus pallidus; Rattus norvegicus [Bahl 2001]
- GN5 cell; Rattus norvegicus [Yoo 2008]
- GP6 cell; Rattus norvegicus [Yoo 2008]
- guard cell; Arabidopsis thaliana [Moes 2008]
- H9c2 cell; Mus musculus [Shi 2012]
- HCT-116 cell; Homo sapiens [Bos 2006]
- HCT-15 cell (Aalpha subunit is expressed at high levels); Homo sapiens [Zhou 2003]
- head; Drosophila melanogaster [Orgad 1987, Wang 2008b]
- heart; Bos taurus, Sus scrofa, Homo sapiens, Rattus norvegicus, Mus musculus, Cavia porcellus [Nakai 1973, Takeda 1985, Imaoka 1978, Zhao 2000, Nakai 1974, Ichikawa 2004, El-Armouche 2006, Jideama 2006, Dai 2006, Nicolaou 2009a, Deng 2009b, Chen 2008b, Nicolaou 2009b, Heijman 2017]
- heart (Aalpha and Abeta subunit are expressed at high levels); Homo sapiens [Zhou 2003]
- heart (high enzyme expression); Homo sapiens [Jin 2004]
- heart (high expression level); Homo sapiens [Jin 2004]
- HEI-193 cell; Homo sapiens [Kilili 2010]
- HEK-293 cell; Homo sapiens [Zeke 2005, Haneda 2004, Arnold 2006, Crossthwaite 2006, Codreanu 2006, Kitatani 2007, Brandt 2008]
- HEK-293A cell; Homo sapiens [Anderson 2004]
- HEK-293T cell; Homo sapiens [Mihindukulasuriya 2004, Prickett 2007, Martin 2008]
- HeLa cell; Homo sapiens [Zeke 2005, Zhang 2005b, Jang 2007, Ricotta 2008, Prickett 2007, Li 2009, Ryan 2009, Tanuma 2008, De Wever 2014]
- HeLa cell (Aalpha subunit is expressed at high levels, Abeta subunit is expressed at different levels); Homo sapiens [Zhou 2003]
- hematopoietic cell; Homo sapiens [Pulido 2008]
- HEP-3B cell (the enzyme activity is increased in long-term hypoxia); Homo sapiens [Zhou 2004]
- Hep-G2 cell; Homo sapiens [Kuroda 2007]
- hepatocyte; Rattus norvegicus [Hatori 2004]
- hippocampus; Rattus norvegicus, Mus musculus, Homo sapiens [Bahl 2001, Crossthwaite 2006, Shmueli 2006, Zhao 2008, Gregorio 2014]
- HL-60 cell; Homo sapiens [Sahin 2008]
- HL-60 cell (a promyelocytic leukemia cell line); Homo sapiens [Huang 2008]
- HME cell (PP2A is localized in the cell-cell adhesion sites between adjacent cells and associated with E-cadherin-cateinins complex in healthy human mammary epithelial HME cells); Homo sapiens [Takahashi 2006]
- HS-74 cell (bone marrow stromal fibroblast cell line); Homo sapiens [Harvey 2004]
- HT-168 cell (selected from A2058 cell line); Homo sapiens [Juhasz 2009]
- HT-29 cell; Homo sapiens [Tao 2006]
- HT-29 cell (Aalpha subunit is expressed at high levels); Homo sapiens [Zhou 2003]
- human lung microvascular endothelial cell; Homo sapiens [Kasa 2013]
- HUVEC cell; Homo sapiens [Martin 2008]
- hypocotyl; Glycine max, Arabidopsis thaliana [Lin 1980, Blakeslee 2008]
- hypothalamus (in the supraoptic nucleus and the lateral preoptic area); Rattus norvegicus [Bahl 2001]
- K-562 cell; Homo sapiens [Johnson 2000]
- keratinocyte; Homo sapiens [Smit 2008]
- keratinocyte (epidermal); Homo sapiens [Thaci 2010]
- kidney; Bos taurus, Homo sapiens [Reed 1987, Damuni 1987a, Damuni 1987b, Zhao 2000, Dai 2006, Baczkowska 2009]
- kidney (Aalpha subunit is expressed at high levels, Abeta subunit is expressed at low levels); Homo sapiens [Zhou 2003]
- kidney (PP-2A); Homo sapiens [Hallaway 2000]
- kidney (cortical collecting ducts); Mus musculus [LeMaire 2017]
- kidney (high enzyme expression); Homo sapiens [Jin 2004]
- kidney (high expression level); Homo sapiens [Jin 2004]
- kidney (inner medullary collecting ducts, proteomic analysis of the cytoplasmic fraction of inner medullary collecting ducts, overview); Rattus norvegicus [LeMaire 2017]
- larva; Drosophila melanogaster [Chinkers 2004]
- leaf; Triticum aestivum, Zea mays, Oryza sativa, Solanum lycopersicum, Arabidopsis thaliana [Sun 1989, Dong 2001, Yu 2005, Baldwin 2008, Genoud 2008]
- leaf (young and mature); Ipomoea batatas [Xu 2017]
- left ventricle; Rattus norvegicus [Deng 2009b]
- leukocyte (low expression level); Homo sapiens [Jin 2004]

References:
[Nakai 1973] Nakai, C.; Thomas, J.A. Substrate specificity of glycogen synthase phosphatase from bovine heart: action on phosphorylase a and histone (1973), Biochem. Biophys. Res. Commun., 52, 530-536.
[Ballou 1986] Ballou, L.M.; Fischer, E.H. Phosphoprotein phosphatases (1986), The Enzymes, 3rd Ed. (Boyer, P. D. , ed.), 17, 311-361.
[Klee 1985] Klee, C.B.; Krinks, M.H.; Manalan, A.S.; Draetta, G.F.; Newton, D.L. Control of calcineurin protein phosphatase activity (1985), Adv. Protein Phosphatases, 1, 135-146.
[Pallen 1985] Pallen, C.J.; Sharma, R.K.; Matsui, H.M.; Wang, J.H. Substrate specificity and metal activation of calcineurin (1985), Adv. Protein Phosphatases, 1, 147-162.
[Blumenthal 1985] Blumenthal, D.K.; Chan, C.P.; Takio, K.; Gallis, B.; Hansen, R.S.; Krebs, E.G. Substrate specificity of calmodulin-dependent protein phosphatases (1985), Adv. Protein Phosphatases, 1, 163-174.
[Simonelli 1985] Simonelli, P.F.; Li, H.G. Regulation of calmodulin-dependent phosphoprotein phosphatase (calcineurin) by synergistic action of Ca(II), calmodulin, and Mg(II) or transition metal ions (1985), Adv. Protein Phosphatases, 1, 175-190.
[Takeda 1985] Takeda, M.; Usui, H.; Imazu, M.; Imanoka, T.; Kinohara, N.; Tsukamoto, H.; Maeta, K. The interaction and function of subunits in protein phosphatase 2A from pig heart and human erythrocyte (1985), Adv. Protein Phosphatases, 1, 215-233.
[Di Salvo 1985] Di Salvo, J.; Gifford, D.; Kokkinakis, A. Properties and function of a bovine aortic polycation-modulated protein phosphatase (1985), Adv. Protein Phosphatases, 1, 327-345.
[Pato 1985] Pato, M.D. Properties of the smooth muscle phosphatase from turkey gizzard (1985), Adv. Protein Phosphatases, 1, 367-382.
[Thoen 1986] Thoen, C.; van Hove, L.; Stegers, H. The function of phosphorylation-dephosphorylation in messenger ribonucleoprotein translation (1986), Adv. Protein Phosphatases, 3, 121-150.
[Miyamoto 1986] Miyamoto, E.; Goto, S.; Yamamoto, H.; Fukuyama, K.; Matsukado, Y. Endogenous substrates and distribution of calcineurin in rat brain (1986), Adv. Protein Phosphatases, 3, 187-200.
[Mumby 1986] Mumby, M. The structure and function of cardiac protein phosphatases (1986), Adv. Protein Phosphatases, 3, 301-326.
[Reed 1987] Reed, L.J.; Damuni, Z. Mitochondrial protein phosphatases (1987), Adv. Protein Phosphatases, 4, 59-76.
[Damuni 1987a] Damuni, Z.; Reed, L.J. Purification and characterization of a divalent cation-independent, spermine-stimulated protein phosphatase from bovine kidney mitochondria (1987), J. Biol. Chem., 262, 5133-5138.
[Martin 1987] Martin, B.L.; Graves, D.J. The chemical mechanism of calcineurin: A model for phosphotyrosyl protein phosphatases (1987), Adv. Protein Phosphatases, 4, 95-125.
[Sun 1989] Sun, G.; Bailey, D.; Jones, M.W.; Markwell, J. Chloroplast thylakoid protein phosphatase is a membrane surface-associated activity (1989), Plant Physiol., 89, 238-243.
[Polya 1988] Polya, G.M.; Haritou, M. Purification and characterization of two wheat-embryo protein phosphatases (1988), Biochem. J., 251, 357-363.
[Usui 1988] Usui, H.; Imazu, M.; Maeta, K.; Tsukamoto, H.; Azuma, K.; Takeda, M. Three distinct forms of type 2A protein phosphatase in human erythrocyte cytosol (1988), J. Biol. Chem., 263, 3752-3761.
[Merat 1987] Merat, D.L.; Cheung, W.Y. Calmodulin-dependent protein phosphatase: isolation of subunits and reconstitution to holoenzyme (1987), Methods Enzymol., 139, 79-87.
[Orgad 1987] Orgad, S.; Dudai, Y.; Cohen, P. The protein phosphatases of Drosophila melanogaster and their inhibitors (1987), Eur. J. Biochem., 164, 31-38.
[Shenolikar 1984] Shenolikar, S.; Ingebritsen, T.S. Protein (serine and threonine) phosphate phosphatases (1984), Methods Enzymol., 107, 102-129.
[Lin 1980] Lin, P.P.C Phosphoprotein phosphatase of soybean hypocotyls. Purification, properties, and substrate specificities (1980), Plant Physiol., 66, 368-374.
[Imaoka 1978] Imaoka, T.; Imazu, M.; Ishida, N.; Takeda, M. Comparison of two forms of pig heart phosphoprotein phosphatase (1978), Biochim. Biophys. Acta, 523, 109-120.
[Begum 1991] Begum, N.; Sussman, E.; Draznin, B. Differential effects of diabetes on adipocyte and liver phosphotyrosine and phosphosereine phosphatase activities (1991), Diabetes, 40, 1620-1629.
[Damuni 1987b] Damuni, Z.; Reed, L.J. Purification and properties of the catalytic subunit of the branched-chain alpha-keto acid dehydrogenase phosphatase from bovine kidney mitochondria (1987), J. Biol. Chem., 262, 5129-5132.
[King 1984] King, M.M.; Huang, C.Y. The calmodulin-dependent activation and deactivation of the phosphoprotein phosphatase, calcineurin, and the effect of nucleotides, pyrophosphate, and divalent metal ions. Identification of calcineurin as a Zn and Fe metalloenzyme (1984), J. Biol. Chem., 259, 8847-8856.
[Li 1982] Li, H.C. Phosphoprotein phosphatases (1982), Curr. Top. Cell. Regul., 21, 129-174.
[Honkanen 1991] Honkanen, R.E.; Zwiller, J.; Daily, S.L.; Khatra, B.S.; Dukelow, M.; Boynton, A.L. Identification, purification, and characterization of a novel serine/threonine protein phosphatase from bovine brain (1991), J. Biol. Chem., 266, 6614-6619.
[Nagase 1997] Nagase, T.; Murakami, T.; Nozaki, H.; Inoue, R.; Nishito, Y.; Tanabe, O.; Usui, H.; Takeda, M. Tissue and subcellular distributions, and characterization of rat brain protein phosphatase 2A containing a 72-kDa delta/B subunit (1997), J. Biochem., 122, 178-187.
[Dobson 1999] Dobson, S.; May, T.; Berriman, M.; Del Vecchio, C.; Fairlamb, A.H.; Chakrabarti, D.; Barik, S. Characterization of protein Ser/Thr phosphatases of the malaria parasite, Plasmodium falciparum: inhibition of the parasitic calcineurin by cyclophilin-cyclosporin complex (1999), Mol. Biochem. Parasitol., 99, 167-181.
[Zhao 2000] Zhao, R.; Qi, Y.; Zhao, Z.J. FYVE-DSP1, a dual-specificity protein phosphatase containing an FYVE domain (2000), Biochem. Biophys. Res. Commun., 270, 222-229.
[Janssens 2001] Janssens, V.; Goris, J. Protein phosphatase 2A: a highly regulated family of serine/threonine phosphatases implicated in cell growth and signaling (2001), Biochem. J., 353, 417-439.
[Zhou 2003] Zhou, J.; Pham, H.T.; Ruediger, R.; Walter, G. Characterization of the Aalpha and Abeta subunit isoforms of protein phosphatase 2A: differences in expression, subunit interaction, and evolution (2003), Biochem. J., 369, 387-398.
[Price 2000] Price, N.E.; Mumby, M.C. Effects of regulatory subunits on the kinetics of protein phosphatase 2A (2000), Biochemistry, 39, 11312-11318.
[Bahl 2001] Bahl, R.; Bradley, K.C.; Thompson, K.J.; Swain, R.A.; Rossie, S.; Meisel, R.L. Localization of protein Ser/Thr phosphatase 5 in rat brain (2001), Brain Res. Mol. Brain Res., 90, 101-109.
[Tolstykh 2000] Tolstykh, T.; Lee, J.; Vafai, S.; Stock, J.B. Carboxyl methylation regulates phosphoprotein phosphatase 2A by controlling the association of regulatory B subunits (2000), EMBO J., 19, 5682-5691.
[Nakai 1974] Nakai, C.; Thomas, J.A. Properties of a phosphoprotein phosphatase from bovine heart with activity on glycogen synthase, phosphorylase, and histone (1974), J. Biol. Chem., 249, 6459-6467.
[Johnson 2000] Johnson, T.R.; Biggs, J.R.; Winbourn, S.E.; Kraft, A.S. Regulation of dual-specificity phosphatases M3/6 and hVH5 by phorbol esters. Analysis of a delta-like domain (2000), J. Biol. Chem., 275, 31755-31762.
[Douglas 2001] Douglas, P.; Moorhead, G.B.G.; Ye, R.; Lees-Miller, S.P. Protein phosphatases regulate DNA-dependent protein kinase activity (2001), J. Biol. Chem., 276, 18992-18998.
[Hallaway 2000] Hallaway, B.J.; O'Kane, D.J. Chemiluminescence assay of serum alkaline phosphatase and phosphoprotein phosphatases (2000), Methods Enzymol., 305, 391-401.
[Cheng 2001] Cheng, L.Y.; Wang, J.Z.; Gong, C.X.; Pei, J.J.; Zaidi, T.; Grundke-Iqbal, I.; Iqbal, K. Multiple forms of phosphatase from human brain: isolation and partial characterization of affi-gel blue nonbinding phosphatase activities (2001), Neurochem. Res., 26, 425-438.
[Dong 2001] Dong, L.; Ermolova, N.V.; Chollet, R. Partial purification and biochemical characterization of a heteromeric protein phosphatase 2A holoenzyme from maize (Zea mays L.) leaves that dephosphorylates C4 phosophoenolpyruvate carboxylase (2001), Planta, 213, 379-389.
[Kloeker 2003] Kloeker, S.; Reed, R.; McConnell, J.L.; Chang, D.; Tran, K.; Westphal, R.S.; Law, B.K.; Colbran, R.J.; Kamoun, M.; Campbell, K.S.; Wadzinski, B.E. Parallel purification of three catalytic subunits of the protein serine/threonine phosphatase 2A family (PP2A(C), PP4(C), and PP6(C)) and analysis of the interaction of PP2A(C) with alpha4 protein (2003), Protein Expr. Purif., 31, 19-33.
[Cohen 2004] Cohen, P.T.W Overview of protein serine/threonine phosphatases (2004), Topics in Current Genetics (Arino, J. , Alexander, D. R. Eds. ) Springer, 5, 1-20.
[Chinkers 2004] Chinkers, M. PP5: the TPR phosphatase (2004), Topics in Current Genetics (Arino, J. , Alexander, D. R. Eds. ) Springer, 5, 107-130.
[Zeke 2005] Zeke, T.; Morrice, N.; Vazquez-Martin, C.; Cohen, P.T. Human protein phosphatase 5 dissociates from heat-shock proteins and is proteolytically activated in response to arachidonic acid and the microtubule-depolymerizing drug nocodazole (2005), Biochem. J., 385, 45-56.
[Inostroza 2005] Inostroza, J.; Saenz, L.; Calaf, G.; Cabello, G.; Parra, E. Role of the phosphatase PP4 in the activation of JNK-1 in prostate carcinoma cell lines PC-3 and LNCaP resulting in increased AP-1 and EGR-1 activity (2005), Biol. Res., 38, 163-178.
[Haneda 2004] Haneda, M.; Kojima, E.; Nishikimi, A.; Hasegawa, T.; Nakashima, I.; Isobe, K. Protein phosphatase 1, but not protein phosphatase 2A, dephosphorylates DNA-damaging stress-induced phospho-serine 15 of p53 (2004), FEBS Lett., 567, 171-174.
[Zhang 2005b] Zhang, X.; Ozawa, Y.; Lee, H.; Wen, Y.D.; Tan, T.H.; Wadzinski, B.E.; Seto, E. Histone deacetylase 3 (HDAC3) activity is regulated by interaction with protein serine/threonine phosphatase 4 (2005), Genes Dev., 19, 827-839.
[Ichikawa 2004] Ichikawa, E.; Tsurusaki, Y.; Yamaguchi, M. Suppressive effect of regucalcin on protein phosphatase activity in the heart cytosol of normal and regucalcin transgenic rats (2004), Int. J. Mol. Med., 13, 289-293.
[Hatori 2004] Hatori, H.; Zenkoh, T.; Kobayashi, M.; Ohtsu, Y.; Shigematsu, N.; Setoi, H.; Hino, M.; Handa, H. FR225659-binding proteins: identification as serine/threonine protein phosphatase PP1 and PP2A using high-performance affinity beads (2004), J. Antibiot., 57, 456-461.
[Harvey 2004] Harvey, B.P.; Banga, S.S.; Ozer, H.L. Regulation of the multifunctional Ca2+/calmodulin-dependent protein kinase II by the PP2C phosphatase PPM1F in fibroblasts (2004), J. Biol. Chem., 279, 24889-24898.
[Anderson 2004] Anderson, K.A.; Noeldner, P.K.; Reece, K.; Wadzinski, B.E.; Means, A.R. Regulation and function of the calcium/calmodulin-dependent protein kinase IV/protein serine/threonine phosphatase 2A signaling complex (2004), J. Biol. Chem., 279, 31708-31716.
[Mihindukulasuriya 2004] Mihindukulasuriya, K.A.; Zhou, G.; Qin, J.; Tan, T.H. Protein phosphatase 4 interacts with and down-regulates insulin receptor substrate 4 following tumor necrosis factor-alpha stimulation (2004), J. Biol. Chem., 279, 46588-46594.
[Zhou 2004] Zhou, G.; Golden, T.; Aragon, I.V.; Honkanen, R.E. Ser/Thr protein phosphatase 5 inactivates hypoxia-induced activation of an apoptosis signal-regulating kinase 1/MKK-4/JNK signaling cascade (2004), J. Biol. Chem., 279, 46595-46605.
[Thelin 2005] Thelin, W.R.; Kesimer, M.; Tarran, R.; Kreda, S.M.; Grubb, B.R.; Sheehan, J.K.; Stutts, M.J.; Milgram, S.L. The cystic fibrosis transmembrane conductance regulator is regulated by a direct interaction with the protein phosphatase 2A (2005), J. Biol. Chem., 280, 41512-41520.
[Takahashi 2006] Takahashi, K.; Nakajima, E.; Suzuki, K. Involvement of protein phosphatase 2A in the maintenance of E-cadherin-mediated cell-cell adhesion through recruitment of IQGAP1 (2006), J. Cell. Physiol., 206, 814-820.
[Jin 2004] Jin, F.; Ji, C.; Liu, L.; Dai, J.; Gu, S.; Sun, X.; Xie, Y.; Mao, Y. Molecular cloning and characterization of a novel human protein phosphatase 2C cDNA (PP2C epsilon) (2004), Mol. Biol. Rep., 31, 197-202.
[Arnold 2006] Arnold, H.K.; Sears, R.C. Protein phosphatase 2A regulatory subunit B56alpha associates with c-myc and negatively regulates c-myc accumulation (2006), Mol. Cell. Biol., 26, 2832-2844.
[Crossthwaite 2006] Crossthwaite, A.J.; Ciruela, A.; Rayner, T.F.; Cooper, D.M. A direct interaction between the N terminus of adenylyl cyclase AC8 and the catalytic subunit of protein phosphatase 2A (2006), Mol. Pharmacol., 69, 608-617.
[Yu 2005] Yu, R.M.K.; Wong, M.M.; Jack, R.W.; Kong, R.Y. Structure, evolution and expression of a second subfamily of protein phosphatase 2A catalytic subunit genes in the rice plant (Oryza sativa L.) (2005), Planta, 222, 757-768.
[Gentile 2006] Gentile, S.; Darden, T.; Erxleben, C.; Romeo, C.; Russo, A.; Martin, N.; Rossie, S.; Armstrong, D.L. Rac GTPase signaling through the PP5 protein phosphatase (2006), Proc. Natl. Acad. Sci. USA, 103, 5202-5206.
[Chung 2007] Chung, H.Y.; Cha, B.; Kim, H. Inhibition of serine-threonine protein phosphatases in monocyte chemoattractant protein-1 expression in Helicobacter pylori-stimulated gastric epithelial cells (2007), Ann. N. Y. Acad. Sci., 1095, 220-227.
[El-Armouche 2006] El-Armouche, A.; Bednorz, A.; Pamminger, T.; Ditz, D.; Didie, M.; Dobrev, D.; Eschenhagen, T. Role of calcineurin and protein phosphatase-2A in the regulation of phosphatase inhibitor-1 in cardiac myocytes (2006), Biochem. Biophys. Res. Commun., 346, 700-706.
[Codreanu 2006] Codreanu, S.G.; Adams, D.G.; Dawson, E.S.; Wadzinski, B.E.; Liebler, D.C. Inhibition of protein phosphatase 2A activity by selective electrophile alkylation damage (2006), Biochemistry, 45, 10020-10029.
[Belakavadi 2007] Belakavadi, M.; Prabhakar, B.T.; Salimath, B.P. Purification and characterization of butyrate-induced protein phosphatase involved in apoptosis of Ehrlich ascites tumor cells (2007), Biochim. Biophys. Acta, 1770, 39-47.
[Kochinyan 2007] Kochinyan, S.; Sun, L.; Ghosh, I.; Barshevsky, T.; Xu, J.; Xu, M.Q. Use of intein-mediated phosphoprotein arrays to study substrate specificity of protein phosphatases (2007), Biotechniques, 42, 63-69.
[Bos 2006] Bos, C.L.; Diks, S.H.; Hardwick, J.C.; Walburg, K.V.; Peppelenbosch, M.P.; Richel, D.J. Protein phosphatase 2A is required for mesalazine-dependent inhibition of Wnt/beta-catenin pathway activity (2006), Carcinogenesis, 27, 2371-2382.
[Terry 2006] Terry, M.; Walker, D.D.; Ferrari, M.B. Protein phosphatase activity is necessary for myofibrillogenesis (2006), Cell Biochem. Biophys., 45, 265-278.
[Meiselbach 2006] Meiselbach, H.; Sticht, H.; Enz, R. Structural analysis of the protein phosphatase 1 docking motif: molecular description of binding specificities identifies interacting proteins (2006), Chem. Biol., 13, 49-59.
[Jideama 2006] Jideama, N.M.; Crawford, B.H.; Hussain, A.K.; Raynor, R.L. Dephosphorylation specificities of protein phosphatase for cardiac troponin I, troponin T, and sites within troponin T (2006), Int. J. Biol. Sci., 2, 1-9.
[Dai 2006] Dai, J.; Zhang, J.; Sun, Y.; Wu, Q.; Sun, L.; Ji, C.; Gu, S.; Feng, C.; Xie, Y.; Mao, Y. Characterization of a novel human protein phosphatase 2C family member, PP2Ckappa (2006), Int. J. Mol. Med., 17, 1117-1123.
[Kitatani 2007] Kitatani, K.; Idkowiak-Baldys, J.; Hannun, Y.A. Mechanism of inhibition of sequestration of protein kinase C alpha/betaII by ceramide. Roles of ceramide-activated protein phosphatases and phosphorylation/dephosphorylation of protein kinase C alpha/betaII on threonine 638/641 (2007), J. Biol. Chem., 282, 20647-20656.
[Jang 2007] Jang, Y.J.; Ji, J.H.; Choi, Y.C.; Ryu, C.J.; Ko, S.Y. Regulation of Polo-like kinase 1 by DNA damage in mitosis. Inhibition of mitotic PLK-1 by protein phosphatase 2A (2007), J. Biol. Chem., 282, 2473-2482.
[Ricotta 2008] Ricotta, D.; Hansen, J.; Preiss, C.; Teichert, D.; Hoening, S. Characterization of a protein phosphatase 2A holoenzyme (PP2A) that dephosphorylates the clathrin adaptors AP-1 and AP-2 (2008), J. Biol. Chem., 283, 5510-551.
[Tao 2006] Tao, G.Z.; Toivola, D.M.; Zhou, Q.; Strnad, P.; Xu, B.; Michie, S.A.; Omary, M.B. Protein phosphatase-2A associates with and dephosphorylates keratin 8 after hyposmotic stress in a site- and cell-specific manner (2006), J. Cell Sci., 119, 1425-1432.
[Prickett 2007] Prickett, T.D.; Brautigan, D.L. Cytokine activation of p38 mitogen-activated protein kinase and apoptosis is opposed by alpha-4 targeting of protein phosphatase 2A for site-specific dephosphorylation of MEK3 (2007), Mol. Cell. Biol., 27, 4217-4227.
[Shmueli 2006] Shmueli, A.; Gdalyahu, A.; Sapoznik, S.; Sapir, T.; Tsukada, M.; Reiner, O. Site-specific dephosphorylation of doublecortin (DCX) by protein phosphatase 1 (PP1) (2006), Mol. Cell. Neurosci., 32, 15-26.
[Foley 2007] Foley, T.D.; Petro, L.A.; Stredny, C.M.; Coppa, T.M. Oxidative inhibition of protein phosphatase 2A activity: role of catalytic subunit disulfides (2007), Neurochem. Res., 32, 1957-1964.
[Blakeslee 2008] Blakeslee, J.J.; Zhou, H.W.; Heath, J.T.; Skottke, K.R.; Barrios, J.A.; Liu, S.Y.; Delong, A. Specificity of RCN1-mediated protein phosphatase 2A regulation in meristem organization and stress response in roots (2008), Plant Physiol., 146, 539-553.
[Kuroda 2007] Kuroda, F.; Moss, J.; Vaughan, M. Regulation of brefeldin A-inhibited guanine nucleotide-exchange protein 1 (BIG1) and BIG2 activity via PKA and protein phosphatase 1gamma (2007), Proc. Natl. Acad. Sci. USA, 104, 3201-3206.
[Golden 2008a] Golden, T.; Aragon, I.V.; Rutland, B.; Tucker, J.A.; Shevde, L.A.; Samant, R.S.; Zhou, G.; Amable, L.; Skarra, D.; Honkanen, R.E. Elevated levels of Ser/Thr protein phosphatase 5 (PP5) in human breast cancer (2008), Biochim. Biophys. Acta, 1782, 259-270.
[Yi 2008] Yi, K.D.; Simpkins, J.W. Protein phosphatase 1, protein phosphatase 2A, and calcineurin play a role in estrogen-mediated neuroprotection (2008), Endocrinology, 149, 5235-5243.
[Brandt 2008] Brandt, N.; Franke, K.; Johannes, S.; Buck, F.; Harder, S.; Hassel, B.; Nitsch, R.; Schumacher, S. B56beta, a regulatory subunit of protein phosphatase 2A, interacts with CALEB/NGC and inhibits CALEB/NGC-mediated dendritic branching (2008), FASEB J., 22, 2521-2533.
[Pulido 2008] Pulido, R.; Hooft van Huijsduijnen, R. Protein tyrosine phosphatases: dual-specificity phosphatases in health and disease (2008), FEBS J., 275, 848-866.
[Chen 2008a] Chen, L.; Dong, W.; Zou, T.; Ouyang, L.; He, G.; Liu, Y.; Qi, Y. Protein phosphatase 4 negatively regulates LPS cascade by inhibiting ubiquitination of TRAF6 (2008), FEBS Lett., 582, 2843-2849.
[Sahin 2008] Sahin, F.; Celik, H.A.; Aydin, H.H.; Oktem, G.; Omay, S.B.; Saydam, G. The interaction between taxoids and serine/threonine protein phosphatase activities during taxan-induced apoptosis of HL 60 leukemic cells (2008), Hematology, 13, 215-223.
[Yoo 2008] Yoo, S.J.; Jimenez, R.H.; Sanders, J.A.; Boylan, J.M.; Brautigan, D.L.; Gruppuso, P.A. The alpha4-containing form of protein phosphatase 2A in liver and hepatic cells (2008), J. Cell. Biochem., 105, 290-300.
[Wang 2008b] Wang, N.; Leung, H.T.; Pak, W.L.; Carl, Y.T.; Wadzinski, B.E.; Shieh, B.H. Role of protein phosphatase 2A in regulating the visual signaling in Drosophila (2008), J. Neurosci., 28, 1444-1451.
[Zhao 2008] Zhao, J.; Wu, H.W.; Chen, Y.J.; Tian, H.P.; Li, L.X.; Han, X.; Guo, J. Protein phosphatase 2A-negative regulation of the protective signaling pathway of Ca2+/CaM-dependent ERK activation in cerebral ischemia (2008), J. Neurosci. Res., 86, 2733-2745.
[Li 2009] Li, H.; Okamoto, K.; Peart, M.J.; Prives, C. Lysine-independent turnover of cyclin G1 can be stabilized by Balpha subunits of protein phosphatase 2A (2009), Mol. Cell. Biol., 29, 919-928.
[Moes 2008] Moes, D.; Himmelbach, A.; Korte, A.; Haberer, G.; Grill, E. Nuclear localization of the mutant protein phosphatase abi1 is required for insensitivity towards ABA responses in Arabidopsis (2008), Plant J., 54, 806-819.
[Baldwin 2008] Baldwin, J.C.; Karthikeyan, A.S.; Cao, A.; Raghothama, K.G. Biochemical and molecular analysis of LePS2;1: a phosphate starvation induced protein phosphatase gene from tomato (2008), Planta, 228, 273-280.
[Genoud 2008] Genoud, T.; Santa Cruz, M.T.; Kulisic, T.; Sparla, F.; Fankhauser, C.; Metraux, J.P. The protein phosphatase 7 regulates phytochrome signaling in Arabidopsis (2008), PLoS ONE, 3, e2699.
[Traweger 2008] Traweger, A.; Wiggin, G.; Taylor, L.; Tate, S.A.; Metalnikov, P.; Pawson, T. Protein phosphatase 1 regulates the phosphorylation state of the polarity scaffold Par-3 (2008), Proc. Natl. Acad. Sci. USA, 105, 10402-10407.
[Martin 2008] Martin, M.; Potente, M.; Janssens, V.; Vertommen, D.; Twizere, J.C.; Rider, M.H.; Goris, J.; Dimmeler, S.; Kettmann, R.; Dequiedt, F. Protein phosphatase 2A controls the activity of histone deacetylase 7 during T cell apoptosis and angiogenesis (2008), Proc. Natl. Acad. Sci. USA, 105, 4727-4732.
[Huang 2008] Huang, H.S.; Lee, E.Y. Protein phosphatase-1 inhibitor-3 is an in vivo target of caspase-3 and participates in the apoptotic response (2008), J. Biol. Chem., 283, 18135-18146.
[Ryan 2009] Ryan, K.; Khleborodova, A.; Pan, J.; Ryan, X.P. Small molecule activators of pre-mRNA 3 cleavage (2009), RNA, 15, 483-492.
[Volpe 2009] Volpe, G.; Cotroneo, E.; Moscone, D.; Croci, L.; Cozzi, L.; Ciccaglioni, G.; Palleschi, G. A bienzyme electrochemical probe for flow injection analysis of okadaic acid based on protein phosphatase-2A inhibition: an optimization study (2009), Anal. Biochem., 385, 50-56.
[Luo 2008] Luo, J.; Ma, J.; Yu, D.Y.; Bu, F.; Zhang, W.; Tu, L.H.; Wei, Q. Infusion of FK506, a specific inhibitor of calcineurin, induces potent tau hyperphosphorylation in mouse brain (2008), Brain Res. Bull., 76, 464-468.
[Matta 2008] Matta, C.; Fodor, J.; Szijgyarto, Z.; Juhasz, T.; Gergely, P.; Csernoch, L.; Zakany, R. Cytosolic free Ca2+ concentration exhibits a characteristic temporal pattern during in vitro cartilage differentiation: a possible regulatory role of calcineurin in Ca-signalling of chondrogenic cells (2008), Cell Calcium, 44, 310-323.
[Nicolaou 2009a] Nicolaou, P.; Rodriguez, P.; Ren, X.; Zhou, X.; Qian, J.; Sadayappan, S.; Mitton, B.; Pathak, A.; Robbins, J.; Hajjar, R.J.; Jones, K.; Kranias, E.G. Inducible expression of active protein phosphatase-1 inhibitor-1 enhances basal cardiac function and protects against ischemia/reperfusion injury (2009), Circ. Res., 104, 1012-1020.
[Thaci 2010] Thaci, D.; Salgo, R. Malignancy concerns of topical calcineurin inhibitors for atopic dermatitis: facts and controversies (2010), Clin. Dermatol., 28, 52-56.
[Deng 2009b] Deng, J.; Lv, X.T.; Wu, Q.; Huang, X.N. Ginsenoside Rg(1) inhibits rat left ventricular hypertrophy induced by abdominal aorta coarctation: involvement of calcineurin and mitogen-activated protein kinase signalings (2009), Eur. J. Pharmacol., 608, 42-47.
[Chen 2008b] Chen, G.; Zhou, X.; Nicolaou, P.; Rodriguez, P.; Song, G.; Mitton, B.; Pathak, A.; Zachariah, A.; Fan, G.C.; Dorn, G.W.; Kranias, E.G. A human polymorphism of protein phosphatase-1 inhibitor-1 is associated with attenuated contractile response of cardiomyocytes to beta-adrenergic stimulation (2008), FASEB J., 22, 1790-1796.
[Juhasz 2009] Juhasz, T.; Matta, C.; Veress, G.; Nagy, G.; Szijgyarto, Z.; Molnar, Z.; Fodor, J.; Zakany, R.; Gergely, P. Inhibition of calcineurin by cyclosporine A exerts multiple effects on human melanoma cell lines HT168 and WM35 (2009), Int. J. Oncol., 34, 995-1003.
[Tanuma 2008] Tanuma, N.; Kim, S.E.; Beullens, M.; Tsubaki, Y.; Mitsuhashi, S.; Nomura, M.; Kawamura, T.; Isono, K.; Koseki, H.; Sato, M.; Bollen, M.; Kikuchi, K.; Shima, H. Nuclear inhibitor of protein phosphatase-1 (NIPP1) directs protein phosphatase-1 (PP1) to dephosphorylate the U2 small nuclear ribonucleoprotein particle (snRNP) component, spliceosome-associated protein 155 (Sap155) (2008), J. Biol. Chem., 283, 35805-35814.
[Eto 2009] Eto, M. Regulation of cellular protein phosphatase-1 (PP1) by phosphorylation of the CPI-17 family, C-kinase-activated PP1 inhibitors (2009), J. Biol. Chem., 284, 35273-35277.
[Kilili 2010] Kilili, G.K.; Kyriakis, J.M. Mammalian Ste20-like kinase (Mst2) indirectly supports Raf-1/ERK pathway activity via maintenance of protein phosphatase-2A catalytic subunit levels and consequent suppression of inhibitory Raf-1 phosphorylation (2010), J. Biol. Chem., 285, 15076-15087.
[Smit 2008] Smit, N.P.; Van Rossum, H.H.; Romijn, F.P.; Sellar, K.J.; Breetveld, M.; Gibbs, S.; Van Pelt, J. Calcineurin activity and inhibition in skin and (epi)dermal cell cultures (2008), J. Invest. Dermatol., 128, 1686-1690.
[Nicolaou 2009b] Nicolaou, P.; Hajjar, R.J.; Kranias, E.G. Role of protein phosphatase-1 inhibitor-1 in cardiac physiology and pathophysiology (2009), J. Mol. Cell. Cardiol., 47, 365-371.
[Zuo 2010] Zuo, Y.; Selvakumar, P.; Sharma, R.K. Molecular cloning and biochemical characterization of bovine retina calcineurin (2010), Mol. Cell. Biochem., 333, 73-82.
[Baek 2009] Baek, K.H.; Zaslavsky, A.; Lynch, R.C.; Britt, C.; Okada, Y.; Siarey, R.J.; Lensch, M.W.; Park, I.H.; Yoon, S.S.; Minami, T.; Korenberg, J.R.; Folkman, J.; Daley, G.Q.; Aird, W.C.; Galdzicki, Z.; Ryeom, S. Downs syndrome suppression of tumour growth and the role of the calcineurin inhibitor DSCR1 (2009), Nature, 459, 1126-1130.
[Baczkowska 2009] Baczkowska, T.; Durlik, M. Calcineurin inhibitor sparing immunosuppressive regimens in kidney allograft recipients (2009), Pol. Arch. Med. Wewn., 119, 318-325.
[Shi 2012] Shi, J.; Gu, P.; Zhu, Z.; Liu, J.; Chen, Z.; Sun, X.; Chen, W.; Gao, X.; Zhang, Z. Protein phosphatase 2A effectively modulates basal L-type Ca2+ current by dephosphorylating Cav1.2 at serine 1866 in mouse cardiac myocytes (2012), Biochem. Biophys. Res. Commun., 418, 792-798.
[De Wever 2014] De Wever, V.; Nasa, I.; Chamousset, D.; Lloyd, D.; Nimick, M.; Xu, H.; Trinkle-Mulcahy, L.; Moorhead, G.B. The human mitotic kinesin KIF18A binds protein phosphatase 1 (PP1) through a highly conserved docking motif (2014), Biochem. Biophys. Res. Commun., 453, 432-437.
[Amsailale 2014] Amsailale, R.; Beyaert, M.; Smal, C.; Janssens, V.; Van Den Neste, E.; Bontemps, F. Protein phosphatase 2A regulates deoxycytidine kinase activity via Ser-74 dephosphorylation (2014), FEBS Lett., 588, 727-732.
[Kasa 2013] Kasa, A.; Czikora, I.; Verin, A.D.; Gergely, P.; Csortos, C. Protein phosphatase 2A activity is required for functional adherent junctions in endothelial cells (2013), Microvasc. Res., 89, 86-94.
[Gregorio 2014] Gregorio, L.K.; Esteves, S.L.; Fardilha, M. Protein phosphatase 1 catalytic isoforms: specificity toward interacting proteins (2014), Transl. Res., 164, 366-391.
[LeMaire 2017] LeMaire, S.; Raghuram, V.; Grady, C.R.; Pickering, C.M.; Chou, C.-L.; Umejiego, E.N.; Knepper, M.A. Serine/threonine phosphatases and aquaporin-2 regulation in renal collecting duct (2017), Am. J. Physiol. Renal. Physiol., 312, F84-F95 .
[Zhi 2015] Zhi, X.; Zhang, H.; He, C.; Wei, Y.; Bian, L.; Li, G. Serine/threonine protein phosphatase-5 accelerates cell growth and migration in human glioma (2015), Cell. Mol. Neurobiol., 35, 669-677 .
[Heijman 2017] Heijman, J.; Ghezelbash, S.; Wehrens, X.H.T.; Dobrev, D. Serine/threonine phosphatases in atrial fibrillation (2017), J. Mol. Cell. Cardiol., 103, 110-120 .
[Hoffman 2017] Hoffman, A.; Taleski, G.; Sontag, E. The protein serine/threonine phosphatases PP2A, PP1 and calcineurin A triple threat in the regulation of the neuronal cytoskeleton (2017), Mol. Cell. Neurosci., 84, 119-131 .
[Xu 2017] Xu, P.; Yong, B.; Shao, H.; Shen, J.; He, B.; Ma, Q.; Yuan, X.; Wang, Y. Cloning and characterization of a serine/threonine protein phosphatase 2A-encoding gene IbPP2A1 from Ipomoea batatas (L.) lam (2017), Turk. J. Biol., 41, 148-157 .